Organism: Magnetospirillum magnetotacticum MS-1
Source: RegPrecise 3
Regulator type: Transcription factor
Regulation mode: repressor
Size: 2 genes in 1 operons
Method: comparative genomics reconstruction; positions are relative to the first gene's start codon

Regulated operons:
Operon groS-groL
  Site: TTGGCACTCGTCGCCGGAGAGTGCTAA at -73 (score 7.3)
  groS (Magn03009934): Heat shock protein 60 family co-chaperone GroES
  groL (Magn03009933): Heat shock protein 60 family chaperone GroEL

Regulon: HrcA regulon
Biological process: Heat shock response
Effector: Heat shock
Regulator family: HrcA
Regulator locus tag: Magn03002708
Regulog: HrcA - Rhodospirillales
